Candidate Homo sapiens genes, from OCR of the figure and alias matching: RUNX1, MUC13, AXIN2, CCND1

Caption: RUNX1-MUC13 regulatory mechanisms in CRC metastasis. The schematic demonstrates RUNX1's activation of MUC13 transcription within the cell nucleus, consequently amplifying Wnt/β-catenin pathway signaling. This activation initiates a succession of biological processes facilitating CRC proliferation and the advancement of EMT, leading to liver metastasis
Paper: RUNX1-MUC13 Interaction Activates Wnt/β-Catenin Signaling Implications for Colorectal Cancer Metastasis. Xinyi Chen, et al. Int J Biol Sci. 2024;20(12). PMC11414392, F11
Pathway figure: RUNX1-MUC13 regulatory mechanisms in CRC metastasis
